Transport systems of one family in the Transporter Classification Database (α-Type Channels).

K+ channel, Kch1 of 497 aas (Stefan et al. 2013).
  Example: Kch1 of Saccharomyes cerevisiae [Fungi]
  Substrates: potassium(1+)
  Protein: KCH1 (P47114) - Low affinity K(+) transporter 1 - Saccharomyces cerevisiae (strain ATCC 204508 / S288c) (Baker's yeast) - 4 TMS - Vacuole membrane / Multi-pass membrane protein

K+ channel Kch2/Pmp6 of 352 aas (Stefan et al. 2013).
  Example: Kch2 of Saccharomyces cerevisiae [Fungi]
  Substrates: potassium(1+)
  Protein: PRM6 (Q04705) - Pheromone-regulated membrane protein 6 - Saccharomyces cerevisiae (strain ATCC 204508 / S288c) (Baker's yeast) - 5 TMS - Membrane / Multi-pass membrane protein

Kch homologue of 655 aa
  Example: Kch homologue of Candida maltosa [Fungi]
  Substrates: potassium(1+)
  Protein: M3IMT4 - Uncharacterized protein - Candida maltosa Xu316 - 5 TMS

Kch homologue of 1043 aas
  Example: Kch homologue of Aspergillus niger [Fungi]
  Substrates: potassium(1+)
  Protein: A2QW01 - Putative uncharacterized protein An11g03330 - Aspergillus niger (strain CBS 513.88 / FGSC A1513) - 4 TMS

Vacuolar Kch homologue of 422 aas
  Example: Kch of Cryptococcus (Filobasidiella) gattii (bacillisporus) [Fungi]
  Substrates: potassium(1+)
  Protein: E6RCM7 - Vacuole protein, putative - Cryptococcus gattii serotype B (strain WM276 / ATCC MYA-4071) (Filobasidiella gattii) - 5 TMS

Kch homologue of 1090 aas
  Example: Kch of Neurospora crassa [Fungi]
  Substrates: potassium(1+)
  Protein: Q9P5J0 - Putative uncharacterized protein B23L21.390 - Neurospora crassa - 4 TMS

Vacuolar Kch homologue of 527 aas
  Example: Kch of Trichosporon asahii [Fungi]
  Substrates: potassium(1+)
  Protein: J5RDQ7 - Vacuole protein - Trichosporon asahii var. asahii (strain ATCC 90039 / CBS 2479 / JCM 2466 / KCTC 7840 / NCYC 2677 / UAMH 7654) (Yeast) - 3 TMS

Kch homologue of 442 aas
  Example: Kch of Dekkera bruxellensis [Fungi]
  Substrates: potassium(1+)
  Protein: I2K324 - Yjr054w-like protein - Dekkera bruxellensis AWRI1499 - 2 TMS

Kch homologue of 565 aas
  Example: Kch of Millerozyma (Pichia) farinosa (sorbitophila [Fungi]
  Substrates: potassium(1+)
  Protein: G8YEP6 - Piso0_002307 protein - Pichia sorbitophila (strain ATCC MYA-4447 / BCRC 22081 / CBS 7064 / NBRC 10061 / NRRL Y-12695) (Hybrid yeast) - 4 TMS

This is The Fungal Potassium Channel (F-Kch) Family (TC 1.A.88).